Ligand: Artn
Organism: Mus musculus
Protein name: Artemin

Receptors in cell-cell communication lists:
Gfra3 (GDNF family receptor alpha-3): listed by Baccin 2020, Cain 2020, CellTalkDB, ConnectomeDB2025, NicheNet v1, OmniPath ligrecextra, Skelly 2018, Yuzwa 2016; inferred from the human pair; stimulation; GrowthFactor; secreted ligand; curators' verdict: not expressed; PMID 9883723, 30853893, 16765900, 31535977, 11544105
Gfra1 (GDNF family receptor alpha-1): listed by Baccin 2020, Cain 2020, CellTalkDB, ConnectomeDB2025, NicheNet v1, OmniPath ligrecextra, Skelly 2018; inferred from the human pair; predicted; GrowthFactor; secreted ligand; curators' verdict: not expressed; PMID 9883723, 28937965, 11544105
Ret (Proto-oncogene tyrosine-protein kinase receptor Ret): listed by Baccin 2020, Cain 2020, CellTalkDB, ConnectomeDB2025, NicheNet v1, OmniPath ligrecextra, Skelly 2018; inferred from the human pair; stimulation; GrowthFactor; secreted ligand; curators' verdict: not expressed; PMID 9883723, 12953054, 21590285, 30853893, 31535977
Gfra2 (GDNF family receptor alpha-2): listed by CellTalkDB, LIANA mouse consensus, NicheNet v1, OmniPath ligrecextra; predicted; PMID 10712625, 32196115, 9883723
Gfra1+Ret: listed by CellChatDB v2, LIANA mouse consensus; GDNF signalling; secreted signaling; PMID 11544105
Gfra3+Ret: listed by CellChatDB v2, LIANA mouse consensus; GDNF signalling; secreted signaling; PMID 11544105
Ncam1 (Neural cell adhesion molecule 1): listed by ConnectomeDB2025, NicheNet v1; inferred from the human pair; predicted; PMID 30853893
Sdc3 (Syndecan-3): listed by CellTalkDB, ConnectomeDB2025; inferred from the human pair; PMID 21200028
Gfra4 (GDNF family receptor alpha-4): listed by NicheNet v1; predicted
Pik3cb (Phosphatidylinositol 4,5-bisphosphate 3-kinase catalytic subunit beta isoform): listed by NicheNet v1; predicted